klhl41a (ZFIN:ZDB-GENE-081105-22)
GO-CAM causal activity model. Organism: Danio rerio.

Annotated activities:
- klhl41a acts causally upstream of or within skeletal muscle fiber development [mutant phenotype: PMID 24268659]
- klhl41a acts causally upstream of or within sarcomere organization [genetic interaction: PMID 24268659]